Operon: ybgS
Organism: Escherichia coli K-12 MG1655
Source: RegulonDB 14.5
Location: 784937-785317, reverse strand
Promoter sequences: the transcription start is the capital letter

Genes in order:
1. ybgS (b0753): PF13985 family protein YbgS

Transcription units:
- ybgS; activated by ppGpp. Weak evidence.
